Organism: Streptomyces coelicolor A3(2)
Source: Abasy Atlas

Activated targets (2):
- SCO4075, ABC transport protein, ATP-binding subunit: strong evidence
- SCO6681, serine/threonine protein kinase: strong evidence

Targets with no stated sign (6):
- SCO4074, integral membrane protein: weak evidence
- SCO4073, sensor kinase: weak evidence
- SCO4072, LuxR family two component system response regulator: weak evidence
- ramS (SCO6682), hypothetical protein: weak evidence
- SCO6684, ABC transporter ATP-binding protein: weak evidence
- SCO6683, ABC transporter ATP-binding protein: weak evidence

Regulon: SCO6685 regulon
